IL13: innate immunity interactions
Curated in InnateDB. Organism: Homo sapiens.

GATA3 physically associates with IL13 promoter (physical association; IL13 DNA). chromatin immunoprecipitation assay, CD4-positive, alpha-beta T cell, umbilical cord, PMID 21989417
GATA3 physically associates with IL13 promoter (physical association; IL13 DNA). chromatin immunoprecipitation assay, T-helper 2 cell, peripheral blood mononuclear cell, PMID 21849680
GATA3 physically associates with IL13 promoter (physical association; IL13 DNA). chromatin immunoprecipitation assay, lymphocyte, T-lymphocyte cell line, PMID 19080345
GATA3 physically associates with IL13 promoter (physical association; IL13 DNA). chromatin immunoprecipitation assay, lymphocyte, T-lymphocyte cell line, PMID 22226971
GATA3 physically associates with IL13 promoter (physical association; IL13 DNA). chromatin immunoprecipitation assay, lymphocyte, T-lymphocyte cell line, PMID 23796028
GATA3 physically associates with the IL13 locus (physical association; IL13 DNA). chromatin immunoprecipitation assay, T-helper 1 cell, peripheral blood, PMID 23232398
GATA3 physically associates with the IL13 locus (physical association; IL13 DNA). chromatin immunoprecipitation assay, T-helper 2 cell, peripheral blood, PMID 23232398
IL13 physically associates with IL13RA1 (physical association; IL13 DNA). competition binding, epithelial cell, ovary cell line, PMID 11313257
IL13 physically associates with IL13RA1 (physical association; IL13 DNA). surface plasmon resonance array, fibroblast, PMID 16751391
IL13 physically associates with IL13RA2 (physical association; IL13 DNA). competition binding, epithelial cell, ovary cell line, PMID 11313257
IL13 physically associates with IL13RA2 (physical association; IL13 DNA). competition binding, glioblast, glioblastoma cell line, PMID 11313257
JUN physically associates with IL13 promoter (physical association; IL13 DNA). chromatin immunoprecipitation assay, CD4-positive, alpha-beta T cell, umbilical cord, PMID 21989417
MIR98 physically associates with the 3'UTR of IL13 (physical association; IL13 DNA). split luciferase complementation, epithelial cell of lung, lung adenocarcinoma cell line, PMID 21616524
MIR98 physically associates with the 3'UTR of IL13 (physical association; IL13 DNA). unspecified method, PMID 21616524
MIRLET7D physically associates with the 3'UTR of IL13 (physical association; MIRLET7D RNA, IL13 DNA). split luciferase complementation, epithelial cell of lung, lung adenocarcinoma cell line, PMID 21616524
MIRLET7D physically associates with the 3'UTR of IL13 (physical association; MIRLET7D RNA, IL13 DNA). unspecified method, PMID 21616524
MIRLET7F physically associates with the 3'UTR of IL13 (physical association; MIRLET7F1 RNA, IL13 DNA). split luciferase complementation, epithelial cell of lung, lung adenocarcinoma cell line, PMID 21616524
MIRLET7F physically associates with the 3'UTR of IL13 (physical association; MIRLET7F1 RNA, IL13 DNA). unspecified method, PMID 21616524
MIRLET7G physically associates with the 3'UTR of IL13 (physical association; MIRLET7G RNA, IL13 DNA). split luciferase complementation, epithelial cell of lung, lung adenocarcinoma cell line, PMID 21616524
MIRLET7G physically associates with the 3'UTR of IL13 (physical association; MIRLET7G RNA, IL13 DNA). unspecified method, PMID 21616524
MIRLET7I physically associates with the 3'UTR of IL13 (physical association; MIRLET7I RNA, IL13 DNA). split luciferase complementation, epithelial cell of lung, lung adenocarcinoma cell line, PMID 21616524
MIRLET7I physically associates with the 3'UTR of IL13 (physical association; MIRLET7I RNA, IL13 DNA). unspecified method, PMID 21616524
NFATC1 physically associates with IL13 promoter (physical association; IL13 DNA). chromatin immunoprecipitation assay, B cell, peripheral blood, PMID 21398617
NFATC1 physically associates with IL13 promoter (physical association; IL13 DNA). chromatin immunoprecipitation assay, CD4-positive, alpha-beta T cell, umbilical cord, PMID 21989417
NFATC1 physically associates with IL13 promoter (physical association; IL13 DNA). chromatin immunoprecipitation assay, lymphocyte, T-lymphocyte cell line, PMID 23796028
NFATC2 physically associates with IL13 promoter (physical association; IL13 DNA). chromatin immunoprecipitation assay, lymphocyte, T-lymphocyte cell line, PMID 22226971
STAT3 physically associates with IL13 promoter (physical association; IL13 DNA). chromatin immunoprecipitation assay, B cell, peripheral blood, PMID 21398617
TBX21 (T-bet) physically associates with the IL13 locus (physical association; IL13 DNA). chromatin immunoprecipitation assay, T-helper 1 cell, peripheral blood, PMID 23232398